Organism: Homo sapiens
Source: PhosphoSitePlus regulatory sites

Modified sites with a known effect (3):
- S99 phosphorylation: ISVTRSNsLRKESPP | function: intracellular localization | process: cell motility, induced | PMID 35969127
- S288 phosphorylation: TMRQRSRsGSGLQEP | function: molecular association, regulation; intracellular localization | protein binding: 14-3-3 sigma (induced) | PMID 35969127
- S573 phosphorylation: HRDIKSDsILLTSDG | domain Pkinase | process: cytoskeletal reorganization | PMID 11756552

Protein: PAK5 (p21 (RAC1) activated kinase 5)
Protein type: EC 2.7.11.1; KINASE; Kinase, protein; Protein kinase, STE; Protein kinase, Ser/Thr (non-receptor)
UniProt: Q9P286
